superpathway of pyrimidine deoxyribonucleotides de novo biosynthesis

Organism: Escherichia coli K-12 MG1655
Source: EcoCyc 27.1

Reaction steps:
[UMP biosynthesis I]
1. 2 ATP + L-glutamine + hydrogen carbonate + H2O => 2 H+ + carbamoyl phosphate + L-glutamate + phosphate + 2 ADP (EC 6.3.5.5; CARBPSYN-RXN)
   enzyme: carbamoyl phosphate synthetase, encoded by carA (b0032) + carB (b0033); cofactors: Mg2+; activated by ammonium (allosteric), L-ornithine (allosteric), K+, IMP (allosteric); inhibited by acivicin, L-azaserine, L-2-amino-4-oxo-5-chloropentanoate, cyanate (competitive), 6-diazo-5-oxonorleucine, UMP (allosteric), 6-diazo-5-oxo-norvaline; Km ATP 10 µM, ADP 101 µM, ATP 320 µM, ATP 29 µM, ATP 44 µM, ATP 240 µM, ATP 430 µM, ATP 440 µM, L-glutamine 120 µM, hydrogen carbonate 1330 µM, ADP 130 µM, L-glutamine 150 µM, hydrogen carbonate 640 µM; kcat L-glutamine 4 /s, L-glutamine 2.2 /s, ATP 3.6 /s, ATP 4.04 /s, ATP 4.79 /s; evidence: experimental, PMID 215204, 229896, 223631, 6996701, 1737023, 5332549, 5319709, 3525565, 2186028, 1868065, 1531767, 1459243, 8095404. Note: Much of the early biochemical work was done with enzyme purified from E. coli B, e.g. [PMID 14301456, 5326356, 5339549, 5339550, 5339592, 4875281, 4884140, 4895023, 4903882, 4944634, 5003988, 4552049, 4568602, 4361273, 4574650, 4358554, 4358555, 4361832, 235545, 240389, 241076, 184454, 189805, 189806, 202598, 203588, 6243640, 6248548, 6754720].  In addition to the Mg2+ needed to complex with the nucleotide substrate, free Mg2+ is an absolute requirement for activity. Other ions also bind at the divalent cation site and the nucleotide site [PMID 229896].  In vitro, the enzyme also catalyzed ATP synthesis from carbamoyl-phosphate and ADP in the reverse direction [PMID 1737023]. High concentrations of ammonium enable catalytic activity in the absence of glutamine [PMID 3525565].  Representative kinetic data shown in the table on this page are for the following activities of the carbamoyl phosphate synthetase complex (assay conditions varied): glutamine-dependent ATPase reaction [PMID 14718657, 20187643, 18458150, 17209549, 1737023, 15081891, 9361005, 15876373], bicarbonate-dependent ATPase reaction [PMID 1737023], ATP synthesis reaction [PMID 20187643, 12244118] and glutaminase reaction [PMID 20187643]. For example, the kinetic parameters given in [PMID 20187643] are as follows: for the glutamine-dependent ATPase activity the Km for ATP was 0.24 mM and the kcat was 3.60 s^-1; for the bicarbonate-dependent ATPase activity (measured in the absence of glutamine) the Km for ATP was 0.051 mM and the kcat was 0.170 s^-1; for glutaminase activity the Km for glutamine was 0.15 mM and the kcat was 2.20 s^-1; and for ATP synthesis from ADP and carbamoyl phosphate the Km for ADP was 0.13 mM and the kcat was 0.13 s^-1.  The glutaminase activity showed two pH optima at 4.3 and 9.3 [PMID 8095404].  Ornithine activates the overall reaction by decreasing the apparent Km for MgATP, while UMP inhibits the reaction by increasing the apparent Km for MgATP [PMID 1531767].
2. L-aspartate + carbamoyl phosphate => H+ + N-carbamoyl-L-aspartate + phosphate (EC 2.1.3.2; ASPCARBTRANS-RXN)
   enzyme: aspartate carbamoyltransferase, encoded by pyrI (b4244) + pyrB (b4245); activated by ATP (allosteric); inhibited by succinate (competitive), N-(phosphonacetyl)-L-aspartate (competitive), CTP (allosteric); evidence: experimental, PMID 5333198, 5320387, 13897943, 5338508, 4926546. Note: UTP potentiates inhibition by CTP [PMID 2643106, 1939236, 6302686]. The inhibitor CTP and the activator ATP do not simply act in inverse ways on the same equilibrium [PMID 1908015].  The enzyme binds Zn2+ tightly, but the ion does not appear to be required for catalytic activity [PMID 4926546].  Mutant analysis indicated that aspartate and carbamyl phosphate homotropic co-operativity are separable and that CTP inhibition can be partially decoupled from ATP activation [PMID 6350607].
3. H+ + N-carbamoyl-L-aspartate <=> (S)-dihydroorotate + H2O (EC 3.5.2.3; DIHYDROOROT-RXN)
   enzyme: dihydroorotase, encoded by pyrC (b1062); cofactors: Zn2+; Km (S)-dihydroorotate 80 µM, N-carbamoyl-L-aspartate 1700 µM, N-carbamoyl-L-aspartate 470 µM, (S)-dihydroorotate 75.6 µM; kcat N-carbamoyl-L-aspartate 160 /s, (S)-dihydroorotate 100 /s, (S)-dihydroorotate 127 /s; evidence: experimental, PMID 16213543, 6142052, 2871020, 1671037, 8811890, 11570854, 15610022, 17711307. Note: The kcat/Km of the reaction in the direction of dihydroorotate formation is 1 x 10^5 M^-1 s^-1, and in the direction of carbamoyl aspartate formation is 1.2 x 10^6 M^-1 s^-1. pH-rate profiles show that the enzyme must be in a protonated state for optimal dihydroorotate formation, and in an unprotonated state for optimal dihydroorotate hydrolysis [PMID 15610022].
4. an electron-transfer-related quinone + (S)-dihydroorotate [in] => an electron-transfer-related quinol + orotate [in] (EC 1.3.5.2; DIHYDROOROTATE-DEHYDROGENASE-RXN; location: inner membrane (sensu Gram-negative Bacteria))
   enzyme: dihydroorotate dehydrogenase, encoded by pyrD (b0945); cofactors: FMN; inhibited by orotate (competitive); evidence: experimental, PMID 2992959, 10074342, 11284694, 11437361, 15174861, 19530672, 14197872. Note: The first half reaction (flavin reduction) is essentially irreversible [PMID 10074342].
5. 5-phospho-α-D-ribose 1-diphosphate + orotate <=> orotidine 5'-phosphate + diphosphate (EC 2.4.2.10; OROPRIBTRANS-RXN)
   enzyme: orotate phosphoribosyltransferase, encoded by pyrE (b3642); cofactors: Mg2+; Km 5-phospho-α-D-ribose 1-diphosphate 40 µM, orotate 30 µM, diphosphate 13 µM, orotidine 5'-phosphate 3.6 µM; evidence: experimental, PMID 361403, 9222315, 6349999, 6389507, 2419315
6. H+ + orotidine 5'-phosphate => CO2 + UMP (EC 4.1.1.23; OROTPDECARB-RXN)
   enzyme: orotidine-5'-phosphate decarboxylase, encoded by pyrF (b1281); inhibited by 6-phosphonouridine 5'-monophosphate (competitive); Km orotidine 5'-phosphate 1 µM, orotidine 5'-phosphate 6 µM; kcat orotidine 5'-phosphate 2 /s; evidence: experimental, PMID 6355062, 2956254
[UTP and CTP de novo biosynthesis]
7. ATP + UMP => ADP + UDP (EC 2.7.4.22, 2.7.4.14; RXN-12002)
   enzyme: UMP kinase, encoded by pyrH (b0171); activated by GTP (allosteric); inhibited by UTP (competitive); Km UMP 50 µM, ATP 120 µM; evidence: experimental, PMID 7711027, 9457846, 15857829, 18945668, 19071117. Note: Enzymatic activity in the reverse direction is low in vitro (3 U/mg vs. 155 U/mg in the forward direction) [PMID 7711027].
8. UDP + ATP => UTP + ADP (EC 2.7.4.6; UDPKIN-RXN)
   enzyme: UDP kinase, encoded by ndk (b2518); evidence: experimental, PMID 214126
   enzyme: UDP kinase, encoded by adk (b0474); inhibited by AMP; evidence: experimental, PMID 8650159
9. ATP + UTP + L-glutamine + H2O => 2 H+ + ADP + phosphate + CTP + L-glutamate (EC 6.3.4.2; CTPSYN-RXN)
   enzyme: CTP synthetase, encoded by pyrG (b2780); cofactors: Mg2+; activated by GTP (allosteric); inhibited by L-glutamate-5-semialdehyde (mixed), 2-thiouridine 5'-triphosphate (competitive), CTP (competitive), NADPH, gemcitabine 5'-triphosphate (competitive), GTP (allosteric), NADH, thiourea dioxide (irreversible), L-glutamate-5-semialdehyde; Km ammonia 2000 µM, L-glutamine 300 µM, L-glutamine 320 µM, ammonia 2080 µM, L-glutamine 240 µM, ammonia 1700 µM, ammonia 2150 µM, ammonia 27000 µM, L-glutamine 354 µM, ATP 116 µM, UTP 71 µM, L-glutamine 170 µM; kcat ammonia 13 /s, L-glutamine 6.6 /s, ammonia 9.4 /s, L-glutamine 5.4 /s, ammonia 7.8 /s, ammonia 9.5 /s, UTP 5.1 /s, ATP 12.8 /s, L-glutamine 6.1 /s, UTP 5 /s, UTP 13.7 /s; evidence: experimental, PMID 2933396, 2532543, 6751817, 3514618, 3298209, 1303749, 7779798, 11336655, 12383057, 12752439, 15158730, 15511226, 16216072, 16427816, 18003612, 25030911, 8385490, 27571563, 27643605, 29501573. Note: Early assays of the enzymatic activity (e.g. [PMID 13367044, 13692169, 4862983, 5256410, 5411547, 4940761, 4940762, 4550559, 4550560, 6349684]) were performed with enzyme purified from E. coli B.  Kinetic parameters of the enzyme differ depending on the presence or absence of GTP. Parameters measured in the presence of 0.2 mM GTP are shown here [PMID 2532543]. It was later shown that GTP begins to act as an allosteric inhibitor at concentrations above 0.15 mM, inhibiting both glutamine- and ammonia-dependent CTP synthesis, but not the intrinsic glutaminase activity [PMID 15158730]. Kinetic constants, including Hill coefficients and EC/IC50 for CTP and GTP, have been measured using an optimized assay [PMID 27571563].
[pyrimidine deoxyribonucleotides de novo biosynthesis I]
10. UDP + a reduced thioredoxin => dUDP + an oxidized thioredoxin + H2O (EC 1.17.4.1; UDPREDUCT-RXN)
   enzyme: UDP reductase, encoded by nrdB (b2235) + nrdA (b2234); evidence: experimental, PMID 357894, 67110. Note: Glutaredoxin may substitute for thioredoxin in the reaction.  The reduction of UDP by purified enzyme from Escherichia coli strain KK546 has been shown using a coupled spectrophotometric assay in which the oxidation of NADPH was measured [PMID 357894]. The reduction of [3H]UDP was demonstrated in ether-permeabilized cells of Escherichia coli CR34, a derivative of E. coli K-12 [PMID 67110].
11. dUDP + ATP => dUTP + ADP (EC 2.7.4.6; DUDPKIN-RXN)
   enzyme: dUDP kinase, encoded by ndk (b2518); evidence: computational, PMID 4364654. Note: This reaction was demonstrated using enzyme purified from Salmonella enterica serovar Typhimurium (Salmonella typhimurium) [PMID 4364654].
12. dUTP + H2O => H+ + dUMP + diphosphate (EC 3.6.1.23, 3.6.1.9; DUTP-PYROP-RXN)
   enzyme: dUTP pyrophosphohydrolase, encoded by nudI (b2251); Km dUTP 830 µM, dUTP 2200 µM; kcat dUTP 4.7 /s, dUTP 22 /s; evidence: experimental, PMID 16766526, 22941086, 29551348, 31173659
   enzyme: dUTP diphosphatase, encoded by dut (b3640); cofactors: Mg2+; inhibited by dUDP (competitive), EDTA, 2'-deoxyuridine 5'-α,β-imido-diphosphate (competitive), EGTA, o-phenanthroline; Km dUTP 0.59 µM, dUTP 0.28 µM, dUTP 0.2 µM, dUTP 9.9 µM, dUTP 0.21 µM, dUTP 0.5 µM, dUTP 0.18 µM, dUTP 0.22 µM, dUTP 12 µM; kcat dUTP 5.15 /s, dUTP 58.3333 /s, dUTP 5.8 /s, dUTP 6 /s, dUTP 11 /s, dUTP 14.7 /s; evidence: experimental, PMID 346589, 8798636, 319455, 148458, 3030754, 8142479, 8735843, 9261872, 9462846, 12071646, 12721364, 15208312, 17932923, 18597482, 19761402. Note: The activity was first identified in E. coli B [PMID 13868387, 13901467, 14085395] (strain R2 is a variant of E. coli B; noted in [PMID 4291202]).  The pH optimum shown below was determined in potassium phosphate buffer [PMID 346589].  While [PMID 346589] found the presence of Zn2+ in the purified protein, the enzyme purified by [PMID 3030754] lacked Zn2+, but contained substoichiometric amounts of Mg2+. dUTP·Mg2+ is considered to be the true substrate [PMID 8798636]. The enzyme is active even in the absence of a divalent metal ion, with a kcat of 4.5 s^-1 [PMID 12721364].
13. a 5,10-methylene-tetrahydrofolate + dUMP => dTMP + a 7,8-dihydrofolate (EC 2.1.1.45; THYMIDYLATESYN-RXN)
   enzyme: thymidylate synthase, encoded by thyA (b2827); cofactors: Mg2+; activated by 2-mercaptoethanol; inhibited by a 5,10-methylene-tetrahydrofolate (competitive); Km dUMP 2.4 µM, a 5,10-methylene-tetrahydrofolate 15 µM, dUMP 1.3 µM, dUMP 2.7 µM, a 5,10-methylene-tetrahydrofolate 16 µM, a 5,10-methylene-tetrahydrofolate 14 µM, dUMP 10 µM, F-dUMP 110 µM, F-dUMP 113 µM, dUMP 10.4 µM; kcat dUMP 8.7 /s, dUMP 3.6 /s, dUMP 3.2 /s; evidence: experimental, PMID 42538, 370779, 6340111, 3278315, 1932030, 9100016, 23611499, 28715177. Note: The E. coli B enzyme has been studied; e.g. see [PMID 13998281, 5337157, 1095583].  Thymidylate synthase appears to be activated by an interaction with the ribosome [PMID 28715177].
14. dTMP + ATP => dTDP + ADP (EC 2.7.4.12, 2.7.4.13, 2.7.4.9; DTMPKI-RXN)
   enzyme: dTMP kinase, encoded by tmk (b1098); cofactors: Mg2+; inhibited by dCTP, ATP, Na+, K+, 5-iodo-2'-dUMP (competitive), dTTP, ammonium, dUMP (competitive); Km dUMP 450 µM, dTMP 13 µM, 3'-azido-3'-deoxythymidine 5'-phosphate 30 µM, dTMP 2.7 µM, ATP 8 µM, ATP 40 µM, dTMP 15 µM; kcat 3'-azido-3'-deoxythymidine 5'-phosphate 6 /s, dTMP 15 /s; evidence: experimental, PMID 6319360, 8631667, 9521686, 9696781, 10491164, 34180142, 34280002. Note: The enzyme described in [PMID 4899016] was purified from E. coli B.  ATP is the best phosphoryl donor for the enzyme; CTP results in 24% of the activity compared to ATP [PMID 9696781].
15. dTDP + ATP => dTTP + ADP (EC 2.7.4.6; DTDPKIN-RXN)
   enzyme: dTDP kinase, encoded by adk (b0474); evidence: experimental, PMID 8650159
   enzyme: dTDP kinase, encoded by ndk (b2518); evidence: experimental, PMID 7730286
16. H2O + CTP => H+ + phosphate + CDP (EC 3.6.1.15; RXN-12195)
   no enzyme is linked to this step in the database
17. CDP + a reduced thioredoxin => dCDP + an oxidized thioredoxin + H2O (EC 1.17.4.1; CDPREDUCT-RXN)
   enzyme: CDP reductase, encoded by nrdB (b2235) + nrdA (b2234); evidence: experimental, PMID 357894. Note: Glutaredoxin may substitute for thioredoxin in the reaction.  The reduction of CDP by purified enzyme from Escherichia coli strain KK546 has been shown using a coupled spectrophotometric assay in which the oxidation of NADPH was measured [PMID 357894].
18. dCDP + ATP => dCTP + ADP (EC 2.7.4.6; DCDPKIN-RXN)
   enzyme: dCDP kinase, encoded by adk (b0474); evidence: experimental, PMID 8650159
   enzyme: dCDP kinase, encoded by ndk (b2518); evidence: computational, PMID 4364654. Note: This reaction was demonstrated using enzyme purified from Salmonella enterica serovar Typhimurium (Salmonella typhimurium) [PMID 4364654].

Genes (23): carA, carB, pyrI, pyrB, pyrC, pyrD, pyrE, pyrF, pyrH, ndk, adk, pyrG, nrdB, nrdA, nudI, dut, thyA, tmk, mazG, nrdF, nrdE, trxC, trxA

Identifier: PWY-7211
Pathway class: Pyrimidine Deoxyribonucleotides De Novo Biosynthesis
Sub-pathways: UTP and CTP de novo biosynthesis; UMP biosynthesis I; superpathway of pyrimidine ribonucleotides de novo biosynthesis; pyrimidine deoxyribonucleotides de novo biosynthesis I
Linked pathways: L-glutamine -> L-glutamine biosynthesis I; L-aspartate -> L-aspartate biosynthesis
